Organism: Homo sapiens

Regulation collected from pathway and interaction resources:
Binding partners, no direction known: ERLIN1 [HuRI, IntAct; PMID 25416956, 32296183]; LYPD3 [HINT, HPRD; PMID 12477722, 12592373]; NUP62 [HuRI, IntAct; PMID 25416956, 32296183]; SGTA [HuRI, IntAct; PMID 25416956, 32296183]; UBQLN1 [HuRI, IntAct; PMID 21516116, 32296183]

Intercellular roles and location: extracellular, intracellular

Target: AGR3
Identifier: Q8TD06
Protein name: Anterior gradient protein 3